Olfr223 (MGI:MGI:3030057)
Organism: Mus musculus
Type: Gene Ontology causal activity model

Annotated activities:
- Or2aa1 acts causally upstream of or within G protein-coupled receptor signaling pathway [sequence alignment: PMID 14611657]
- Or2aa1 acts causally upstream of or within sensory perception of smell [sequence alignment: PMID 14611657]
- Or2aa1 has olfactory receptor activity [sequence alignment: PMID 14611657]
Other statements:
- Or2aa1 (located in membrane) [sequence alignment: PMID 14611657]